Entpd1: innate immunity interactions
Curated in InnateDB. Organism: Mus musculus.

- Entpd1 interacts with Irf8 (physical association; Entpd1 dna). chromatin immunoprecipitation array, macrophage, ascites, PMID 21731497